Regulator: XIAP
Type: protein
Organism: Homo sapiens
Identifier: P98170
Protein name: E3 ubiquitin-protein ligase XIAP

Targets:
- XIAP down-regulates the activity of CASP3 by binding. PMID 11583623, PMID 10548111
- XIAP destabilizes CASP7 by binding. PMID 11257231, PMID 11583623
- XIAP destabilizes CASP9 by binding. PMID 9545235, PMID 11242052, PMID 12620238
- XIAP up-regulates the activity of RIPK4 by polyubiquitination. PMID 21931591
- XIAP up-regulates the activity of HIF1A by ubiquitination. PMID 28666324
- XIAP up-regulates the activity of RIPK2 by ubiquitination at Lys61. PMID 31350258
- XIAP up-regulates the activity of TLE3 by ubiquitination. PMID 22304967
- XIAP destabilizes AIFM1 by ubiquitination. PMID 22103349
- XIAP destabilizes CASP3 by ubiquitination. PMID 11447297
- XIAP down-regulates the quantity of CDC42 by ubiquitination. PMID 28661476
- XIAP destabilizes DIABLO by ubiquitination. PMID 15749826
- XIAP down-regulates the quantity of OGT by ubiquitination. PMID 32994395
- XIAP down-regulates the quantity of PTEN by ubiquitination. PMID 19473982
- XIAP down-regulates the quantity of SEPTIN4 by ubiquitination. PMID 22185822